Spliceosome (part 1 of 2)

Organism: Homo sapiens

Subunits:
Apoptotic chromatin condensation inducer in the nucleus (ACIN1, UniProt Q9UKV3). Auxiliary component of the splicing-dependent multiprotein exon junction complex (EJC) deposited at splice junction on mRNAs. The EJC is a dynamic structure consisting of core proteins and several peripheral nuclear and cytoplasmic associated factors that join the complex only transiently either during EJC assembly or during subsequent mRNA metabolism. Component of the ASAP complexes which bind RNA in a sequence-independent manner and are proposed to be recruited to the EJC prior to or during the splicing process and to regulate specific excision of introns in specific transcription subsets; ACIN1 confers RNA-binding to the complex. The ASAP complex can inhibit RNA processing during in vitro splicing reactions. The ASAP complex promotes apoptosis and is disassembled after induction of apoptosis. Involved in the splicing modulation of BCL2L1/Bcl-X (and probably other apoptotic genes); specifically inhibits formation of proapoptotic isoforms such as Bcl-X(S); the activity is different from the established EJC assembly and function. Induces apoptotic chromatin condensation after activation by CASP3. Regulates cyclin A1, but not cyclin A2, expression in leukemia cells.
Intron-binding protein aquarius (AQR, UniProt O60306). Intron-binding spliceosomal protein required to link pre-mRNA splicing and snoRNP (small nucleolar ribonucleoprotein) biogenesis. Plays a key role in position-dependent assembly of intron-encoded box C/D small snoRNP, splicing being required for snoRNP assembly. May act by helping the folding of the snoRNA sequence. Binds to intron of pre-mRNAs in a sequence-independent manner, contacting the region between snoRNA and the branchpoint of introns (40 nucleotides upstream of the branchpoint) during the late stages of splicing.
Spliceosome RNA helicase DDX39B (DDX39B, UniProt Q13838), EC 3.6.4.13. Component of the THO subcomplex of the TREX complex. The TREX complex specifically associates with spliced mRNA and not with unspliced pre-mRNA. It is recruited to spliced mRNAs by a transcription-independent mechanism. Binds to mRNA upstream of the exon-junction complex (EJC) and is recruited in a splicing- and cap-dependent manner to a region near the 5' end of the mRNA where it functions in mRNA export. The recruitment occurs via an interaction between ALYREF/THOC4 and the cap-binding protein NCBP1. DDX39B functions as a bridge between ALYREF/THOC4 and the THO complex. The TREX complex is essential for the export of Kaposi's sarcoma-associated herpesvirus (KSHV) intronless mRNAs and infectious virus production. The recruitment of the TREX complex to the intronless viral mRNA occurs via an interaction between KSHV ORF57 protein and ALYREF/THOC4. Splice factor that is required for the first ATP-dependent step in spliceosome assembly and for the interaction of U2 snRNP with the branchpoint. Has both RNA-stimulated ATP binding/hydrolysis activity and ATP-dependent RNA unwinding activity. Even with the stimulation of RNA, the ATPase activity is weak. Can only hydrolyze ATP but not other NTPs. The RNA stimulation of ATPase activity does not have a strong preference for the sequence and length of the RNA. However, ssRNA stimulates the ATPase activity much more strongly than dsRNA. Can unwind 5' or 3' overhangs or blunt end RNA duplexes in vitro. The ATPase and helicase activities are not influenced by U2AF2 and ALYREF/THOC4.
Pre-mRNA-splicing factor SPF27 (BCAS2, UniProt O75934). Component of the PRP19-CDC5L complex that forms an integral part of the spliceosome and is required for activating pre-mRNA splicing. May have a scaffolding role in the spliceosome assembly as it contacts all other components of the core complex. The PRP19-CDC5L complex may also play a role in the response to DNA damage (DDR).
BUD13 homolog (BUD13, UniProt Q9BRD0)
Protein BUD31 homolog (BUD31, UniProt P41223)
Cilia- and flagella-associated protein 20 (CFAP20, UniProt Q9Y6A4). Cilium- and flagellum-specific protein that plays a role in axonemal structure organization and motility. Involved in the regulation of the size and morphology of cilia (PubMed:24414207). Required for axonemal microtubules polyglutamylation (PubMed:24414207).
Cactin (CACTIN, UniProt Q8WUQ7). Involved in the regulation of innate immune response. Acts as negative regulator of Toll-like receptor and interferon-regulatory factor (IRF) signaling pathways. Contributes to the regulation of transcriptional activation of NF-kappa-B target genes in response to endogenous proinflammatory stimuli. May play a role during early embryonic development. Probably involved in pre-mRNA splicing.
Uncharacterized protein C19orf43 (C19orf43, UniProt Q9BQ61)
CD2 antigen cytoplasmic tail-binding protein 2 (CD2BP2, UniProt O95400). Involved in pre-mRNA splicing as component of the U5 snRNP complex that is involved in spliceosome assembly.
Pre-mRNA-processing factor 17 (CDC40, UniProt O60508). Associates with the spliceosome late in the splicing pathway and may function in the second step of pre-mRNA splicing.
Cell division cycle 5-like protein (CDC5L, UniProt Q99459). DNA-binding protein involved in cell cycle control. May act as a transcription activator. Component of the PRP19-CDC5L complex that forms an integral part of the spliceosome and is required for activating pre-mRNA splicing. The PRP19-CDC5L complex may also play a role in the response to DNA damage (DDR).
Cold-inducible RNA-binding protein (CIRBP, UniProt Q14011). Cold-inducible mRNA binding protein that plays a protective role in the genotoxic stress response by stabilizing transcripts of genes involved in cell survival. Acts as a translational activator. Seems to play an essential role in cold-induced suppression of cell proliferation. Binds specifically to the 3'-untranslated regions (3'-UTRs) of stress-responsive transcripts RPA2 and TXN. Acts as a translational repressor (By similarity). Promotes assembly of stress granules (SGs), when overexpressed.
Cleavage and polyadenylation specificity factor subunit 6 (CPSF6, UniProt Q16630). Component of the cleavage factor Im complex (CFIm) that plays a key role in pre-mRNA 3'-processing. Involved in association with NUDT21/CPSF5 in pre-MRNA 3'-end poly(A) site cleavage and poly(A) addition. CPSF6 binds to cleavage and polyadenylation RNA substrates and promotes RNA looping.
Cell division protein kinase 12 (CDK12, UniProt Q9NYV4), EC 2.7.11.22; 2.7.11.23. Involved in RNA splicing
Crooked neck-like protein 1 (CRNKL1, UniProt Q9BZJ0). Involved in pre-mRNA splicing process.
Luc7-like protein 3 (LUC7L3, UniProt O95232). Binds cAMP regulatory element DNA sequence. May play a role in RNA splicing
Beta-catenin-like protein 1 (CTNNBL1, UniProt Q8WYA6). Component of the PRP19-CDC5L complex that forms an integral part of the spliceosome and is required for activating pre-mRNA splicing. Participates in AID/AICDA-mediated Ig class switching recombination (CSR). May induce apoptosis.
Spliceosome-associated protein CWC15 homolog (CWC15, UniProt Q9P013). Component of the PRP19-CDC5L complex that forms an integral part of the spliceosome and is required for activating pre-mRNA splicing.
Pre-mRNA-splicing factor CWC22 homolog (CWC22, UniProt Q9HCG8). Required for pre-mRNA splicing and for exon-junction complex (EJC) assembly. Hinders EIF4A3 from non-specifically binding RNA and escorts it to the splicing machinery to promote EJC assembly on mature mRNAs. Through its role in EJC assembly, required for nonsense-mediated mRNA decay.
Probable ATP-dependent RNA helicase DDX17 (DDX17, UniProt Q92841), EC 3.6.4.13. RNA-dependent ATPase activity. Involved in transcriptional regulation. Transcriptional coactivator for estrogen receptor ESR1. Increases ESR1 AF-1 domain-mediated transactivation. Synergizes with DDX5 and SRA1 RNA to activate MYOD1 transcriptional activity and probably involved in skeletal muscle differentiation. Required for zinc-finger antiviral protein ZC3HAV1-mediated mRNA degradation.
Probable ATP-dependent RNA helicase DDX23 (DDX23, UniProt Q9BUQ8), EC 3.6.4.13. Involved in pre-mRNA splicing and its phosphorylated form (by SRPK2) is required for spliceosomal B complex formation.
ATP-dependent RNA helicase DDX3X (DDX3X, UniProt O00571), EC 3.6.4.13. Multifunctional ATP-dependent RNA helicase. The ATPase activity can be stimulated by various ribo- and deoxynucleic acids indicative for a relaxed substrate specificity. In vitro can unwind partially double stranded DNA with a preference for 5'-single stranded DNA overhangs. Is involved in several steps of gene expression, such as transcription, mRNA maturation, mRNA export and translation. However, the exact mechanisms are not known and some functions may be specific for a subset of mRNAs. Involved in transcriptional regulation. Can enhance transcription from the CDKN1A/WAF1 promoter in a SP1-dependent manner. Found associated with the E-cadherin promoter and can down-regulate transcription from the promoter. Involved in regulation of translation initiation. Proposed to be involved in positive regulation of translation such as of cyclin E1/CCNE1 mRNA and specifically of mRNAs containing complex secondary structures in their 5'UTRs; these functions seem to require RNA helicase activity. Specifically promotes translation of a subset of viral and cellular mRNAs carrying a 5'proximal stem-loop structure in their 5'UTRs and cooperates with the eIF4F complex. Proposed to act prior to 43S ribosomal scanning and to locally destabilize these RNA structures to allow recognition of the mRNA cap or loading onto the 40S subunit. After association with 40S ribosomal subunits seems to be involved in the functional assembly of 80S ribosomes; the function seems to cover translation of mRNAs with structured and non-structured 5'UTRs and is independent of RNA helicase activity. Also proposed to inhibit cap-dependent translation by competetive interaction with EIF4E which can block the EIF4E:EIF4G complex formation. Proposed to be involved in stress response and stress granule assembly; the function is independent of RNA helicase activity and seems to involve association with EIF4E. May be involved in nuclear export of specific mRNAs but not in bulk mRNA export via interactions with XPO1 and NXF1. Also associates with polyadenylated mRNAs independently of NXF1. Associates with spliced mRNAs in an exon junction complex (EJC)-dependent manner and seems not to be directly involved in splicing. May be involved in nuclear mRNA export by association with DDX5 and regulating its nuclear location. Involved in innate immune signaling promoting the production of type I interferon (IFN-alpha and IFN-beta); proposed to act as viral RNA sensor, signaling intermediate and transcriptional coactivator. Involved in TBK1 and IKBKE-dependent IRF3 activation leading to IFN-beta induction. Also found associated with IFN-beta promoters; the function is independent of IRF3. Can bind to viral RNAs and via association with MAVS/IPS1 and DDX58/RIG-I is thought to induce signaling in early stages of infection. Involved in regulation of apoptosis. May be required for activation of the intrinsic but inhibit activation of the extrinsic apoptotic pathway. Acts as an antiapoptotic protein through association with GSK3A/B and BIRC2 in an apoptosis antagonizing signaling complex; activation of death receptors promotes caspase-dependent cleavage of BIRC2 and DDX3X and relieves the inhibition. May be involved in mitotic chromosome segregation. Appears to be a prime target for viral manipulations. Hepatitis B virus (HBV) polymerase and possibly vaccinia virus (VACV) protein K7 inhibit IFN-beta induction probably by dissociating DDX3X from TBK1 or IKBKE. Is involved in hepatitis C virus (HCV) replication; the function may involve the association with HCV core protein. HCV core protein inhibits the IPS1-dependent function in viral RNA sensing and may switch the function from a INF-beta inducing to a HCV replication mode. Involved in HIV-1 replication. Acts as a cofactor for XPO1-mediated nuclear export of incompletely spliced HIV-1 Rev RNAs.
Probable ATP-dependent RNA helicase DDX41 (DDX41, UniProt Q9UJV9), EC 3.6.4.13. Probable ATP-dependent RNA helicase. Is required during post-transcriptional gene expression. May be involved in pre-mRNA splicing.
Probable ATP-dependent RNA helicase DDX46 (DDX46, UniProt Q7L014), EC 3.6.4.13. Plays an essential role in splicing, either prior to, or during splicing A complex formation.
Probable ATP-dependent RNA helicase DDX5 (DDX5, UniProt P17844), EC 3.6.4.13. Involved in the alternative regulation of pre-mRNA splicing; its RNA helicase activity is necessary for increasing tau exon 10 inclusion and occurs in a RBM4-dependent manner. Binds to the tau pre-mRNA in the stem-loop region downstream of exon 10. The rate of ATP hydrolysis is highly stimulated by single-stranded RNA. Involved in transcriptional regulation; the function is independent of the RNA helicase activity. Transcriptional coactivator for estrogen receptor ESR1 and androgen receptor AR. Increases ESR1 AF-1 domain-mediated transactivation and ESR1 AF-1 and AF-2 domains transcriptional synergistic activity. Synergizes with DDX17 and SRA1 RNA to activate MYOD1 transcriptional activity and involved in skeletal muscle differentiation. Transcriptional coactivator for p53/TP53 and involved in p53/TP53 transcriptional response to DNA damage and p53/TP53-dependent apoptosis. Transcriptional coactivator for RUNX2 and involved in regulation of osteoblast differentiation. Acts as transcriptional repressor in a promoter-specicic manner; the function probbaly involves association with histone deacetylases, such as HDAC1.
Protein DGCR14 (DGCR14, UniProt Q96DF8). May be involved in pre-mRNA splicing.
Putative pre-mRNA-splicing factor ATP-dependent RNA helicase DHX15 (DHX15, UniProt O43143), EC 3.6.4.13. Pre-mRNA processing factor involved in disassembly of spliceosomes after the release of mature mRNA (By similarity).
Putative pre-mRNA-splicing factor ATP-dependent RNA helicase DHX16 (DHX16, UniProt O60231), EC 3.6.4.13. Probable ATP-binding RNA helicase involved in pre-mRNA splicing.
Pre-mRNA-splicing factor ATP-dependent RNA helicase PRP16 (DHX38, UniProt Q92620), EC 3.6.4.13. Probable ATP-binding RNA helicase involved in pre-mRNA splicing.
ATP-dependent RNA helicase DHX8 (DHX8, UniProt Q14562), EC 3.6.4.13. Facilitates nuclear export of spliced mRNA by releasing the RNA from the spliceosome.
ATP-dependent RNA helicase A (DHX9, UniProt Q08211), EC 3.6.4.13. Unwinds double-stranded DNA and RNA in a 3' to 5' direction. Alteration of secondary structure may subsequently influence interactions with proteins or other nucleic acids. Functions as a transcriptional activator. Component of the CRD-mediated complex that promotes MYC mRNA stability. Involved with LARP6 in the stabilization of type I collagen mRNAs for CO1A1 and CO1A2.
DnaJ homolog subfamily C member 8 (DNAJC8, UniProt O75937)
116 kDa U5 small nuclear ribonucleoprotein component (EFTUD2, UniProt Q15029). Component of the U5 snRNP complex required for pre-mRNA splicing
Eukaryotic initiation factor 4A-III (EIF4A3, UniProt P38919), EC 3.6.4.13. ATP-dependent RNA helicase. Component of a splicing-dependent multiprotein exon junction complex (EJC) deposited at splice junction on mRNAs. The EJC is a dynamic structure consisting of a few core proteins and several more peripheral nuclear and cytoplasmic associated factors that join the complex only transiently either during EJC assembly or during subsequent mRNA metabolism. Core components of the EJC, that remains bound to spliced mRNAs throughout all stages of mRNA metabolism, functions to mark the position of the exon-exon junction in the mature mRNA and thereby influences downstream processes of gene expression including mRNA splicing, nuclear mRNA export, subcellular mRNA localization, translation efficiency and nonsense-mediated mRNA decay (NMD). Constitutes at least part of the platform anchoring other EJC proteins to spliced mRNAs. Its RNA-dependent ATPase and RNA-helicase activities are induced by CASC3, but abolished in presence of the MAGOH/RBM8A heterodimer, thereby trapping the ATP-bound EJC core onto spliced mRNA in a stable conformation. The inhibition of ATPase activity by the MAGOH/RBM8A heterodimer increases the RNA-binding affinity of the EJC. Involved in translational enhancement of spliced mRNAs after formation of the 80S ribosome complex. Binds spliced mRNA in sequence-independent manner, 20-24 nucleotides upstream of mRNA exon-exon junctions. Shows higher affinity for single-stranded RNA in an ATP-bound core EJC complex than after the ATP is hydrolyzed.
Putative uncharacterized protein FNBP3 (FNBP3, UniProt Q4ZG51)
PAX3- and PAX7-binding protein 1 (PAXBP1, UniProt Q9Y5B6). Adapter protein linking the transcription factors PAX3 and PAX7 to the histone methylation machinery and involved in myogenesis. Associates with an histone methyltransferase complex that specifically mediates dimethylation and trimethylation of 'Lys-4' of histone H3. Mediates the recruitment of that complex to the transcription factors PAX3 and PAX7 on chromatin to regulate the expression of genes involved in muscle progenitor cells proliferation including ID3 and CDC20 (By similarity).
HIV Tat-specific factor 1 (HTATSF1, UniProt O43719). Functions as a general transcription factor playing a role in the process of transcriptional elongation. May mediate the reciprocal stimulatory effect of splicing on transcriptional elongation. In case of infection by HIV-1, it is up-regulated by the HIV-1 proteins NEF and gp120, acts as a cofactor required for the Tat-enhanced transcription of the virus.
Insulin-like growth factor 2 mRNA-binding protein 3 (IGF2BP3, UniProt O00425). RNA-binding factor that may recruits target transcripts to cytoplasmic protein-RNA complexes (mRNPs). This transcript 'caging' into mRNPs allows mRNA transport and transient storage. It also modulates the rate and location at which target transcripts encounter the translational apparatus and shields them from endonuclease attacks or microRNA-mediated degradation. Binds to the 3'-UTR of CD44 mRNA and stabilizes it, hence promotes cell adhesion and invadopodia formation in cancer cells. Binds to beta-actin/ACTB and MYC transcripts. Binds to the 5'-UTR of the insulin-like growth factor 2 (IGF2) mRNAs.
Protein Red (IK, UniProt Q13123). May bind to chromatin.
Pre-mRNA-splicing factor ISY1 homolog (ISY1, UniProt Q9ULR0). May play a role in pre-mRNA splicing.
Protein virilizer homolog (KIAA1429, UniProt Q69YN4). May be involved in mRNA splicing regulation.
U6 snRNA-associated Sm-like protein LSm2 (LSM2, UniProt Q9Y333). Binds specifically to the 3'-terminal U-tract of U6 snRNA. May be involved in pre-mRNA splicing.
U6 snRNA-associated Sm-like protein LSm3 (LSM3, UniProt P62310). Binds specifically to the 3'-terminal U-tract of U6 snRNA.
U6 snRNA-associated Sm-like protein LSm4 (LSM4, UniProt Q9Y4Z0). Binds specifically to the 3'-terminal U-tract of U6 snRNA.
U6 snRNA-associated Sm-like protein LSm6 (LSM6, UniProt P62312). Component of LSm protein complexes, which are involved in RNA processing and may function in a chaperone-like manner, facilitating the efficient association of RNA processing factors with their substrates. Component of the cytoplasmic LSM1-LSM7 complex, which is thought to be involved in mRNA degradation by activating the decapping step in the 5'-to-3' mRNA decay pathway. Component of the nuclear LSM2-LSM8 complex, which is involved in splicing of nuclear mRNAs. LSM2-LSM8 associates with multiple snRNP complexes containing the U6 snRNA (U4/U6 di-snRNP, spliceosomal U4/U6.U5 tri-snRNP, and free U6 snRNP). It binds directly to the 3'-terminal U-tract of U6 snRNA and plays a role in the biogenesis and stability of the U6 snRNP and U4/U6 snRNP complexes. LSM2-LSM8 probably also is involved degradation of nuclear pre-mRNA by targeting them for decapping, and in processing of pre-tRNAs, pre-rRNAs and U3 snoRNA (By similarity).
U6 snRNA-associated Sm-like protein LSm7 (LSM7, UniProt Q9UK45). Binds specifically to the 3'-terminal U-tract of U6 snRNA and is probably a component of the spliceosome.
Protein mago nashi homolog (MAGOH, UniProt P61326). Core component of the splicing-dependent multiprotein exon junction complex (EJC) deposited at splice junctions on mRNAs. The EJC is a dynamic structure consisting of core proteins and several peripheral nuclear and cytoplasmic associated factors that join the complex only transiently either during EJC assembly or during subsequent mRNA metabolism. The EJC marks the position of the exon-exon junction in the mature mRNA for the gene expression machinery and the core components remain bound to spliced mRNAs throughout all stages of mRNA metabolism thereby influencing downstream processes including nuclear mRNA export, subcellular mRNA localization, translation efficiency and nonsense-mediated mRNA decay (NMD). The MAGOH-RBM8A heterodimer inhibits the ATPase activity of EIF4A3, thereby trapping the ATP-bound EJC core onto spliced mRNA in a stable conformation. The MAGOH-RBM8A heterodimer interacts with the EJC key regulator WIBG/PYM leading to EJC disassembly in the cytoplasm and translation enhancement of EJC-bearing spliced mRNAs by recruiting them to the ribosomal 48S preinitiation complex. Involved in the splicing modulation of BCL2L1/Bcl-X (and probably other apoptotic genes); specifically inhibits formation of proapoptotic isoforms such as Bcl-X(S); the function is different from the established EJC assembly.
Microfibrillar-associated protein 1 (MFAP1, UniProt P55081). Component of the elastin-associated microfibrils.
Putative helicase MOV-10 (MOV10, UniProt Q9HCE1), EC 3.6.4.13. Probable RNA helicase. Required for RNA-mediated gene silencing by the RNA-induced silencing complex (RISC). Required for both miRNA-mediated translational repression and miRNA-mediated cleavage of complementary mRNAs by RISC. Also required for RNA-directed transcription and replication of the human hepatitis delta virus (HDV). Interacts with small capped HDV RNAs derived from genomic hairpin structures that mark the initiation sites of RNA-dependent HDV RNA transcription.
Nuclear cap-binding protein subunit 1 (NCBP1, UniProt Q09161). Component of the cap-binding complex (CBC), which binds cotranscriptionally to the 5'-cap of pre-mRNAs and is involved in various processes such as pre-mRNA splicing, translation regulation, nonsense-mediated mRNA decay, RNA-mediated gene silencing (RNAi) by microRNAs (miRNAs) and mRNA export. The CBC complex is involved in mRNA export from the nucleus via its interaction with ALYREF/THOC4/ALY, leading to the recruitment of the mRNA export machinery to the 5'-end of mRNA and to mRNA export in a 5' to 3' direction through the nuclear pore. The CBC complex is also involved in mediating U snRNA and intronless mRNAs export from the nucleus. The CBC complex is essential for a pioneer round of mRNA translation, before steady state translation when the CBC complex is replaced by cytoplasmic cap-binding protein eIF4E. The pioneer round of mRNA translation mediated by the CBC complex plays a central role in nonsense-mediated mRNA decay (NMD), NMD only taking place in mRNAs bound to the CBC complex, but not on eIF4E-bound mRNAs. The CBC complex enhances NMD in mRNAs containing at least one exon-junction complex (EJC) via its interaction with UPF1, promoting the interaction between UPF1 and UPF2. The CBC complex is also involved in 'failsafe' NMD, which is independent of the EJC complex, while it does not participate in Staufen-mediated mRNA decay (SMD). During cell proliferation, the CBC complex is also involved in microRNAs (miRNAs) biogenesis via its interaction with SRRT/ARS2 and is required for miRNA-mediated RNA interference. The CBC complex also acts as a negative regulator of PARN, thereby acting as an inhibitor of mRNA deadenylation. In the CBC complex, NCBP1/CBP80 does not bind directly capped RNAs (m7GpppG-capped RNA) but is required to stabilize the movement of the N-terminal loop of NCBP2/CBP20 and lock the CBC into a high affinity cap-binding state with the cap structure.
Nuclear cap-binding protein subunit 2 (NCBP2, UniProt P52298). Component of the cap-binding complex (CBC), which binds co-transcriptionally to the 5' cap of pre-mRNAs and is involved in various processes such as pre-mRNA splicing, translation regulation, nonsense-mediated mRNA decay, RNA-mediated gene silencing (RNAi) by microRNAs (miRNAs) and mRNA export. The CBC complex is involved in mRNA export from the nucleus via its interaction with ALYREF/THOC4/ALY, leading to the recruitment of the mRNA export machinery to the 5' end of mRNA and to mRNA export in a 5' to 3' direction through the nuclear pore. The CBC complex is also involved in mediating U snRNA and intronless mRNAs export from the nucleus. The CBC complex is essential for a pioneer round of mRNA translation, before steady state translation when the CBC complex is replaced by cytoplasmic cap-binding protein eIF4E. The pioneer round of mRNA translation mediated by the CBC complex plays a central role in nonsense-mediated mRNA decay (NMD), NMD only taking place in mRNAs bound to the CBC complex, but not on eIF4E-bound mRNAs. The CBC complex enhances NMD in mRNAs containing at least one exon-junction complex (EJC) via its interaction with UPF1, promoting the interaction between UPF1 and UPF2. The CBC complex is also involved in 'failsafe' NMD, which is independent of the EJC complex, while it does not participate in Staufen-mediated mRNA decay (SMD). During cell proliferation, the CBC complex is also involved in microRNAs (miRNAs) biogenesis via its interaction with SRRT/ARS2, thereby being required for miRNA-mediated RNA interference. The CBC complex also acts as a negative regulator of PARN, thereby acting as an inhibitor of mRNA deadenylation. In the CBC complex, NCBP2/CBP20 recognizes and binds capped RNAs (m7GpppG-capped RNA) but requires NCBP1/CBP80 to stabilize the movement of its N-terminal loop and lock the CBC into a high affinity cap-binding state with the cap structure.
NHP2-like protein 1 (NHP2L1, UniProt P55769). Binds to the 5'-stem-loop of U4 snRNA and may play a role in the late stage of spliceosome assembly. The protein undergoes a conformational change upon RNA-binding.
Cleavage and polyadenylation specificity factor subunit 5 (NUDT21, UniProt O43809). Component of the cleavage factor Im (CFIm) complex that plays a key role in pre-mRNA 3'-processing. Involved in association with CPSF6 or CPSF7 in pre-MRNA 3'-end poly(A) site cleavage and poly(A) addition. NUDT21/CPSF5 binds to cleavage and polyadenylation RNA substrates. The homodimer mediates simultaneous sequence-specific recognition of two 5'-UGUA-3' elements within the pre-mRNA. Binds to, but does not hydrolyze mono- and di-adenosine nucleotides. May have a role in mRNA export.
Polyadenylate-binding protein 1 (PABPC1, UniProt P11940). Binds the poly(A) tail of mRNA, including that of its own transcript. May be involved in cytoplasmic regulatory processes of mRNA metabolism such as pre-mRNA splicing. Its function in translational initiation regulation can either be enhanced by PAIP1 or repressed by PAIP2. Can probably bind to cytoplasmic RNA sequences other than poly(A) in vivo. Involved in translationally coupled mRNA turnover. Implicated with other RNA-binding proteins in the cytoplasmic deadenylation/translational and decay interplay of the FOS mRNA mediated by the major coding-region determinant of instability (mCRD) domain. Involved in regulation of nonsense-mediated decay (NMD) of mRNAs containing premature stop codons; for the recognition of premature termination codons (PTC) and initiation of NMD a competitive interaction between UPF1 and PABPC1 with the ribosome-bound release factors is proposed.
Pleiotropic regulator 1 (PLRG1, UniProt O43660). Component of the PRP19-CDC5L complex that forms an integral part of the spliceosome and is required for activating pre-mRNA splicing.
Peptidyl-prolyl cis-trans isomerase E (PPIE, UniProt Q9UNP9), EC 5.2.1.8. PPIases accelerate the folding of proteins. It catalyzes the cis-trans isomerization of proline imidic peptide bonds in oligopeptides. Combines RNA-binding and PPIase activities. May be involved in muscle- and brain-specific processes. May be involved in pre-mRNA splicing.
Peptidyl-prolyl cis-trans isomerase H (PPIH, UniProt O43447), EC 5.2.1.8. PPIases accelerate the folding of proteins. It catalyzes the cis-trans isomerization of proline imidic peptide bonds in oligopeptides. Participates in pre-mRNA splicing. May play a role in the assembly of the U4/U5/U6 tri-snRNP complex. May act as a chaperone
Peptidyl-prolyl cis-trans isomerase-like 1 (PPIL1, UniProt Q9Y3C6), EC 5.2.1.8. PPIases accelerate the folding of proteins. It catalyzes the cis-trans isomerization of proline imidic peptide bonds in oligopeptides. May be involved in pre-mRNA splicing.
Peptidyl-prolyl cis-trans isomerase-like 2 (PPIL2, UniProt Q13356), EC 5.2.1.8; 6.3.2.-. May catalyze the cis-trans isomerization of proline imidic peptide bonds in oligopeptides thereby assisting the folding of proteins (By similarity). May also function as a chaperone, playing a role in transport to the cell membrane of BSG for instance (PubMed:15946952). May also have a protein ubiquitin ligase activity acting as an E3 ubiquitin protein ligase or as an ubiquitin-ubiquitin ligase promoting elongation of ubiquitin chains on substrates. By mediating 'Lys-48'-linked polyubiquitination of proteins could target them for proteasomal degradation (PubMed:11435423).
Peptidyl-prolyl cis-trans isomerase-like 3 (PPIL3, UniProt Q9H2H8), EC 5.2.1.8. PPIases accelerate the folding of proteins. It catalyzes the cis-trans isomerization of proline imidic peptide bonds in oligopeptides. May be involved in pre-mRNA splicing.
Protein phosphatase 1G (PPM1G, UniProt O15355), EC 3.1.3.16
Peptidylprolyl isomerase domain and WD repeat-containing protein 1 (PPWD1, UniProt Q96BP3), EC 5.2.1.8. Putative peptidylprolyl isomerase (PPIase). PPIases accelerate the folding of proteins. It catalyzes the cis-trans isomerization of proline imidic peptide bonds in oligopeptides. May be involved in pre-mRNA splicing.
Pre-mRNA-splicing factor 18 (PRPF18, UniProt Q99633). Participates in the second step of pre-mRNA splicing.
Pre-mRNA-processing factor 19 (PRPF19, UniProt Q9UMS4), EC 6.3.2.-. Plays a role in DNA double-strand break (DSB) repair and pre-mRNA splicing reaction. Binds double-stranded DNA in a sequence-nonspecific manner. Acts as a structural component of the nuclear framework. May also serve as a support for spliceosome binding and activity. Essential for spliceosome assembly in a oligomerization-dependent manner and might also be important for spliceosome stability. May have E3 ubiquitin ligase activity. The PSO4 complex is required in the DNA interstrand cross-links (ICLs) repair process. Overexpression of PRPF19 might extend the cellular life span by increasing the resistance to stress or by improving the DNA repair capacity of the cells
U4/U6 small nuclear ribonucleoprotein Prp3 (PRPF3, UniProt O43395). Participates in pre-mRNA splicing. Part of the U4/U5/U6 tri-snRNP complex, one of the building blocks of the spliceosome.
U4/U6 small nuclear ribonucleoprotein Prp31 (PRPF31, UniProt Q8WWY3). Involved in pre-mRNA splicing. Required for the assembly of the U4/U5/U6 tri-snRNP complex, one of the building blocks of the spliceosome.
U4/U6 small nuclear ribonucleoprotein Prp4 (PRPF4, UniProt O43172). Involved in pre-mRNA splicing
Pre-mRNA-processing factor 40 homolog A (PRPF40A, UniProt O75400). Binds to WASL/N-WASP and suppresses its translocation from the nucleus to the cytoplasm, thereby inhibiting its cytoplasmic function (By similarity). Plays a role in the regulation of cell morphology and cytoskeletal organization. Required in the control of cell shape and migration. May play a role in cytokinesis. May be involved in pre-mRNA splicing.
Serine/threonine-protein kinase PRP4 homolog (PRPF4B, UniProt Q13523), EC 2.7.11.1. Has a role in pre-mRNA splicing. Phosphorylates SF2/ASF
Pre-mRNA-processing factor 6 (PRPF6, UniProt O94906). Involved in pre-mRNA splicing as component of the U4/U6-U5 tri-snRNP complex, one of the building blocks of the spliceosome. Enhances dihydrotestosterone-induced transactivation activity of AR, as well as dexamethasone-induced transactivation activity of NR3C1, but does not affect estrogen-induced transactivation.
Pre-mRNA-processing-splicing factor 8 (PRPF8, UniProt Q6P2Q9). Functions as a scaffold that mediates the ordered assembly of spliceosomal proteins and snRNAs. Required for the assembly of the U4/U6-U5 tri-snRNP complex. Functions as scaffold that positions spliceosomal U2, U5 and U6 snRNAs at splice sites on pre-mRNA substrates, so that splicing can occur. Interacts with both the 5' and the 3' splice site.
Poly(U)-binding-splicing factor PUF60 (PUF60, UniProt Q9UHX1). DNA- and RNA-binding protein, involved in several nuclear processes such as pre-mRNA splicing, apoptosis and transcription regulation. In association with FUBP1 regulates MYC transcription at the P2 promoter through the core-TFIIH basal transcription factor. Acts as a transcriptional repressor through the core-TFIIH basal transcription factor. Represses FUBP1-induced transcriptional activation but not basal transcription. Decreases ERCC3 helicase activity. Does not repress TFIIH-mediated transcription in xeroderma pigmentosum complementation group B (XPB) cells. Is also involved in pre-mRNA splicing. Promotes splicing of an intron with weak 3'-splice site and pyrimidine tract in a cooperative manner with U2AF2. Involved in apoptosis induction when overexpressed in HeLa cells. Isoform 6 failed to repress MYC transcription and inhibited FIR-induced apoptosis in colorectal cancer. Isoform 6 may contribute to tumor progression by enabling increased MYC expression and greater resistance to apoptosis in tumors than in normal cells. Modulates alternative splicing of several mRNAs. Binds to relaxed DNA of active promoter regions. Binds to the pyrimidine tract and 3'-splice site regions of pre-mRNA; binding is enhanced in presence of U2AF2. Binds to Y5 RNA in association with TROVE2. Binds to poly(U) RNA
Putative RNA-binding protein 15 (RBM15, UniProt Q96T37). May function as an mRNA export factor, stimulating export and expression of RTE-containing mRNAs which are present in many retrotransposons that require to be exported prior to splicing. High affinity binding of pre-mRNA to RBM15 may allow targeting of the mRNP to the export helicase DBP5 in a manner that is independent of splicing-mediated NXF1 deposition, resulting in export prior to splicing. May be implicated in HOX gene regulation.
Splicing factor 45 (RBM17, UniProt Q96I25). Splice factor that binds to the single-stranded 3'AG at the exon/intron border and promotes its utilization in the second catalytic step. Involved in the regulation of alternative splicing and the utilization of cryptic splice sites. Promotes the utilization of a cryptic splice site created by the beta-110 mutation in the HBB gene. The resulting frameshift leads to sickle cell anemia.
Pre-mRNA-splicing factor RBM22 (RBM22, UniProt Q9NW64). Involved in the first step of pre-mRNA splicing. Binds directly to the internal stem-loop (ISL) domain of the U6 snRNA and to the pre-mRNA intron near the 5' splice site during the activation and catalytic phases of the spliceosome cycle. Involved in both translocations of the nuclear SLU7 to the cytoplasm and the cytosolic calcium-binding protein PDCD6 to the nucleus upon cellular stress responses.
RNA-binding protein 25 (RBM25, UniProt P49756). RNA-binding protein that acts as a regulator of alternative pre-mRNA splicing. Involved in apoptotic cell death through the regulation of the apoptotic factor BCL2L1 isoform expression. Modulates the ratio of proapoptotic BCL2L1 isoform S to antiapoptotic BCL2L1 isoform L mRNA expression. When overexpressed, stimulates proapoptotic BCL2L1 isoform S 5'-splice site (5'-ss) selection, whereas its depletion caused the accumulation of antiapoptotic BCL2L1 isoform L. Promotes BCL2L1 isoform S 5'-ss usage through the 5'-CGGGCA-3' RNA sequence. Its association with LUC7L3 promotes U1 snRNP binding to a weak 5' ss in a 5'-CGGGCA-3'-dependent manner. Binds to the exonic splicing enhancer 5'-CGGGCA-3' RNA sequence located within exon 2 of the BCL2L1 pre-mRNA. Also involved in the generation of an abnormal and truncated splice form of SCN5A in heart failure.